Relations of Homo sapiens N(2)-[4-(indol-3-yl)butanoyl]-L-glutamine in Recon X, through Pathway Commons
The pairs below are inferred automatically from reactions and complexes. Any citations are for those, not for the pair itself.

N(2)-[4-(indol-3-yl)butanoyl]-L-glutamine is produced from S-adenosyl-L-methionine [PMID 7897657]; adrenaline [PMID 7897657].